Secondary metabolite biosynthesis in Talaromyces wortmannii (Penicillium wortmannii)

Class: Secondary metabolite biosynthesis

Member: Thioesterase-like protein TwmA, gene TwmA, UniProt A0A2L0P0K1, EC 3.1.2.-
  Function: Thioesterase-like protein; part of the gene cluster that mediates the biosynthesis of wortmanamides A and B, reduced long-chain polyketides amidated with a specific omega-amino acid, 5-aminopentanoic acid (5PA) (PubMed:29343058). The PKS modules of TwmB are involved in the synthesis of the polyketide backbone, whereas the non-canonical C domain of TwmB is a bonafide condensation domain that specifically selects 5PA and catalyzes amidation to release polyketide chain (PubMed:29343058). The C domain clearly prefers C16 and C18 fatty acyl substrates, which is consistent with simultaneous formation of both octaketide and nonaketide acyl amides wortmanamides A and B (PubMed:29343058). Because TwmB lacks a designated enoylreductase (ER) domain, the required activity is provided the enoyl reductase TwmE (PubMed:29343058). The roles of the remaining enzymes have still to be clarified (Probable).
  Evidence for the pathway: curator inference (PMID:29343058)
Member: Polyketide synthase-nonribosomal peptide synthetase TwmB, gene TwmB, UniProt A0A2L0P0K3, EC 6.3.2.-
  5-aminopentanoate + 7 malonyl-CoA + acetyl-CoA + 11 NADPH + 17 H(+) => wortmanamide A + 7 CO2 + 11 NADP(+) + 8 CoA + 6 H2O [RHEA:66808] PMID:29343058
  5-aminopentanoate + 8 malonyl-CoA + acetyl-CoA + 13 NADPH + 20 H(+) => wortmanamide B + 8 CO2 + 13 NADP(+) + 9 CoA + 7 H2O [RHEA:66812] PMID:29343058
  Cofactors: pantetheine 4'-phosphate
  Function: Polyketide synthase-nonribosomal peptide synthetase; part of the gene cluster that mediates the biosynthesis of wortmanamides A and B, reduced long-chain polyketides amidated with a specific omega-amino acid, 5-aminopentanoic acid (5PA) (PubMed:29343058). The PKS modules of TwmB are involved in the synthesis of the polyketide backbone, whereas the non-canonical C domain of TwmB is a bonafide condensation domain that specifically selects 5PA and catalyzes amidation to release polyketide chain (PubMed:29343058). The C domain clearly prefers C16 and C18 fatty acyl substrates, which is consistent with simultaneous formation of both octaketide and nonaketide acyl amides wortmanamides A and B (PubMed:29343058). Because TwmB lacks a designated enoylreductase (ER) domain, the required activity is provided the enoyl reductase TwmE (PubMed:29343058). The roles of the remaining enzymes have still to be clarified (Probable).
  Evidence for the pathway: experimental (PMID:29343058)
Member: Cytochrome P450 monooxygenase TwmD, gene TwmD, UniProt A0A2L0P0J8, EC 1.-.-.-
  Cofactors: heme
  Function: Cytochrome P450 monooxygenase; part of the gene cluster that mediates the biosynthesis of wortmanamides A and B, reduced long-chain polyketides amidated with a specific omega-amino acid, 5-aminopentanoic acid (5PA) (PubMed:29343058). The PKS modules of TwmB are involved in the synthesis of the polyketide backbone, whereas the non-canonical C domain of TwmB is a bonafide condensation domain that specifically selects 5PA and catalyzes amidation to release polyketide chain (PubMed:29343058). The C domain clearly prefers C16 and C18 fatty acyl substrates, which is consistent with simultaneous formation of both octaketide and nonaketide acyl amides wortmanamides A and B (PubMed:29343058). Because TwmB lacks a designated enoylreductase (ER) domain, the required activity is provided the enoyl reductase TwmE (PubMed:29343058). The roles of the remaining enzymes have still to be clarified (Probable).
  Evidence for the pathway: curator inference (PMID:29343058)
Member: Trans-enoyl reductase TwmE, gene TwmE, UniProt A0A2L0P0L5, EC 1.-.-.-
  Function: Trans-enoyl reductase; part of the gene cluster that mediates the biosynthesis of wortmanamides A and B, reduced long-chain polyketides amidated with a specific omega-amino acid, 5-aminopentanoic acid (5PA) (PubMed:29343058). The PKS modules of TwmB are involved in the synthesis of the polyketide backbone, whereas the non-canonical C domain of TwmB is a bonafide condensation domain that specifically selects 5PA and catalyzes amidation to release polyketide chain (PubMed:29343058). The C domain clearly prefers C16 and C18 fatty acyl substrates, which is consistent with simultaneous formation of both octaketide and nonaketide acyl amides wortmanamides A and B (PubMed:29343058). Because TwmB lacks a designated enoylreductase (ER) domain, the required activity is provided the enoyl reductase TwmE (PubMed:29343058). The roles of the remaining enzymes have still to be clarified (Probable).
  Evidence for the pathway: experimental (PMID:29343058)
Member: Wortmanamides biosynthesis cluster protein C, gene TwnC, UniProt A0A2L0P0K0
  Location: Membrane; Multi-pass membrane protein
  Function: Part of the gene cluster that mediates the biosynthesis of wortmanamides A and B, reduced long-chain polyketides amidated with a specific omega-amino acid, 5-aminopentanoic acid (5PA) (PubMed:29343058). The PKS modules of TwmB are involved in the synthesis of the polyketide backbone, whereas the non-canonical C domain of TwmB is a bonafide condensation domain that specifically selects 5PA and catalyzes amidation to release polyketide chain (PubMed:29343058). The C domain clearly prefers C16 and C18 fatty acyl substrates, which is consistent with simultaneous formation of both octaketide and nonaketide acyl amides wortmanamides A and B (PubMed:29343058). Because TwmB lacks a designated enoylreductase (ER) domain, the required activity is provided the enoyl reductase TwmE (PubMed:29343058). The roles of the remaining enzymes have still to be clarified (Probable).
  Evidence for the pathway: curator inference (PMID:29343058)
